Relations of Homo sapiens HS3ST1 in Recon X, through Pathway Commons
These relations were computed from reaction records, so a cited paper may support only one of the underlying steps.

HS3ST1 catalyses a step that follows the step catalysed by HS6ST1 [PMID 9346953, 9535912, 9988767, 12138164, 12492399, 12512855 and 2 more]; HS6ST2 [PMID 9346953, 9535912, 9988767, 12138164, 12492399, 12512855 and 2 more]; HS6ST3 [PMID 9346953, 9535912, 9988767, 12138164, 12492399, 12512855 and 2 more]; SLC35B2 [PMID 8619989, 9346953, 9988767, 12138164, 12512855, 12716889 and 2 more].
HS3ST1 catalyses a step that precedes the step catalysed by HS3ST2 [PMID 9346953, 9988767, 9988768, 12138164, 12512855, 12740361]; HS3ST4 [PMID 9346953, 9988767, 9988768, 12138164, 12512855, 12740361]; HS3ST5 [PMID 9346953, 9988767, 9988768, 12138164, 12512855, 12740361].
HS3ST1 controls consumption of 3'-phosphonato-5'-adenylyl sulfate(4-) [PMID 9346953, 9988767, 12138164, 12512855, 12740361].
HS3ST1 controls production of adenosine 3',5'-bismonophosphate(4-) [PMID 9346953, 9988767, 12138164, 12512855, 12740361].